CEP97
Organism: Homo sapiens
Identifier: Q8IW35
Protein name: Centrosomal protein of 97 kDa

Regulation collected from pathway and interaction resources:
1. ATM (Serine-protein kinase ATM) acts on CEP97 [SPIKE; PMID 17525332]
2. CUL3+RBX1+SKP1 complex inhibits CEP97 [SIGNOR; PMID 30404837]
3. KCTD10 (BTB/POZ domain-containing adapter for CUL3-mediated RhoA degradation protein 3) inhibits CEP97 [SIGNOR; PMID 30404837]
4. AR (Androgen receptor) regulates transcription of CEP97 [HTRIdb; PMID 20610535]
5. Binding partners, no direction known: CCP110 [HINT, IntAct, SPIKE; PMID 17719545, 18694559, 21620453, 22441691, 24421332, 35709258, 24981860]; KIF24 [HINT, IntAct; PMID 21620453, 24421332, 26496610, 33961781]

Intercellular roles and location: intracellular